MIBiG BGC0003330: Phenazine-1-carboxylic acid

Organism: Spongiactinospora rosea LHW63015 (NCBI taxon 2248750)
Biosynthetic class: other (Phenazine)
Locus: QMEY01000002.1, positions 499418-505271. Evidence linking the locus to the compound: Correlation of genomic and metabolomic data [doi:10.1038/s41564-025-02118-0]
Annotation: completeness complete, quality questionable.

Compounds
Phenazine-1-carboxylic acid: C13H8N2O2, 224.0586 Da; SMILES C1=CC=C2C(=C1)N=C3C=CC=C(C3=N2)C(=O)O; bioactivity: Antifungal (tested, not observed); structure evidence: Mass spectrometry [doi:10.1038/s41564-025-02118-0]

References: doi:10.1038/s41564-025-02118-0, doi:10.3390/ijms241411274